EC 2.3.3.5: 2-methylcitrate synthase (BRENDA) (part 1 of 2)
Reaction: propanoyl-CoA + H2O + oxaloacetate = (2S,3S)-2-hydroxybutane-1,2,3-tricarboxylate + CoA
Class: Transferases > Acyltransferases > Acyl groups converted into alkyl groups on transfer
Synonyms: 2-MC synthase, 2-MCS, 2-MCS1, 2-methylcitrate oxaloacetate-lyase, 2-methylcitrate synthase 2, citrate synthase II, EC 4.1.3.31, MCA condensing enzyme, MCS, Methylcitrate synthase, methylcitrate synthetase, MscA, PrpC, prpC2, Rv1131
BRENDA pathways: propionate fermentation
KEGG pathways: Propanoate metabolism
MetaCyc pathways: 2-methylcitrate cycle I; 2-methylcitrate cycle II

Protein:
- Pseudomonas aeruginosa, Escherichia coli, Pseudomonas citronellolis, Pseudomonas putida, Yarrowia lipolytica, Saccharomyces cerevisiae, Pyrococcus furiosus, Thermoplasma acidophilum, Aspergillus nidulans, Neisseria meningitidis, Vibrio cholerae serotype O1, Paraburkholderia sacchari, Paraburkholderia sacchari IPT101, Cupriavidus metallidurans, Cupriavidus necator, Cupriavidus necator H16 / ATCC 23440 / NCIB 10442 / S-10-1, Salmonella enterica, Salmonella enterica JE2170, Fusarium solani, Fusarium verticillioides, Mycobacterium tuberculosis, Mycobacterium tuberculosis H37Rv, Aspergillus niger, Aspergillus niger WU-2223L, Mycolicibacterium smegmatis, Mycolicibacterium neoaurum [Miyakoshi 1987, Karlsson 2002, Uchiyama 1976, Watson 1983, Pronk 1994, Textor 1997, Gerike 1998, Braemer 2001, Braemer 2002, Brock 2002, Claes 2002, Ewering 2006b, Rocco 2010, Domin 2009, Eniyan 2015, Kobayashi 2013, Liu 2019, Zhang 2020]
- CBS 565, IFO 0720, CBS 1904, CBS 2015, CBS 6174, OM-102; Diutina catenulata [Miyakoshi 1987]
- CBS 8066; Saccharomyces cerevisiae, Saccharomyces cerevisiae CBS 8066 [Pronk 1994]
- F-B-5; Ustilago utriculosa, Ustilago utriculosa F-B-5 [Miyakoshi 1987]
- F-B-6; Ustilago crus-galli, Ustilago crus-galli F-B-6 [Miyakoshi 1987]
- IAM 4094; Cyberlindnera saturnus, Cyberlindnera saturnus IAM 4094 [Miyakoshi 1987]
- IAM 6003; Rhizopus microsporus var. chinensis, Rhizopus microsporus var. chinensis IAM 6003 [Miyakoshi 1987]
- IFO 0032; Debaryomyces hansenii [Miyakoshi 1987]
- IFO 0121; Wickerhamomyces anomalus [Miyakoshi 1987]
- IFO 0381; Torulaspora delbrueckii [Miyakoshi 1987]
- IFO 0545; Cryptococcus neoformans [Miyakoshi 1987]
- IFO 0561; Metschnikowia pulcherrima [Miyakoshi 1987]
- IFO 0569; Starmerella gropengiesseri [Miyakoshi 1987]
- IFO 0586, IFO 0882; Kluyveromyces marxianus [Miyakoshi 1987]
- IFO 0651; Citeromyces matritensis [Miyakoshi 1987]
- IFO 0661; Starmerella magnoliae [Miyakoshi 1987]
- IFO 0678; Lipomyces starkeyi [Miyakoshi 1987]
- IFO 0732; Cutaneotrichosporon curvatum [Miyakoshi 1987]
- IFO 0750, NPA-1, IFO 1364; no activity in Candida rugosa [Miyakoshi 1987]
- IFO 0753; Vanrija humicola [Miyakoshi 1987]
- IFO 0799; Ogataea angusta [Miyakoshi 1987]
- IFO 0947; Priceomyces haplophilus [Miyakoshi 1987]
- IFO 0966; Wickerhamiella pararugosa [Miyakoshi 1987]
- IFO 1363; Schwanniomyces polymorphus [Miyakoshi 1987]
- IFO 1659; Yarrowia lipolytica [Uchiyama 1982]
- IFO 1659; synonym Saccharomycopsis lipolytica IFO 1457, IFO 1542; Yarrowia lipolytica [Miyakoshi 1987]
- IFO 1711, IFO 1744; Saccharomycopsis fibuligera [Miyakoshi 1987]
- IFO 5773; Mucor rouxianus [Miyakoshi 1987]
- IFO 6067; Neurospora crassa [Miyakoshi 1987]
- IFO 6662; Aspergillus niger [Miyakoshi 1987]
- JM109; Escherichia coli JM109 [Gerike 1998]
- K12; JM109; Escherichia coli [Gerike 1998]
- KT2440; Pseudomonas putida, Pseudomonas putida KT 2240 [Braemer 2001, Braemer 2002]
- PAO; Pseudomonas aeruginosa, Pseudomonas aeruginosa PAO [Watson 1983]
- R-10 (DSM 4252); Rhodothermus marinus [Karlsson 2002]
- Ralstonia eutropha CH34; formerly Ralstonia eutropha, HF39; Cupriavidus metallidurans [Braemer 2001]
- SANK 50182; Saccharomyces cerevisiae, Saccharomyces cerevisiae SANK 50182 [Miyakoshi 1987]
- contig10768; Pseudomonas putida contig10768 [Braemer 2002]
- contig10768; KT2440; Pseudomonas putida [Braemer 2002]
- contig261; Burkholderia cepacia, Burkholderia cepacia contig261 [Braemer 2002]
- contig267; Pseudomonas fluorescens, Pseudomonas fluorescens contig267 [Braemer 2002]
- contig5376; Pseudomonas syringae, Pseudomonas syringae contig5376 [Braemer 2002]
- contig93; Shewanella putrefaciens, Shewanella putrefaciens contig93 [Braemer 2002]
- formerly Candida lipolytica; Yarrowia lipolytica [Watson 1983, Textor 1997, Brock 2002, Claes 2002]
- formerly Candida lipolytica; Candida lipolytica R-2; IFO 1659; Yarrowia lipolytica [Tabuchi 1975]
- formerly Candida lipolytica; IFO 1659; Yarrowia lipolytica [Uchiyama 1976]
- methylcitrate deletion strain RYQ11; Aspergillus nidulans [Fleck 2008]
- pig; no activity in Sus scrofa [Gerike 1998]
- psychrotolerant antarctic eubacterium, strain DS2-3R; Arthrobacter sp. [Gerike 1998]
- serogroup B; serogroup A; Neisseria meningitidis [Braemer 2002]
- serovar typhimurium LT2; Salmonella enterica [Braemer 2001, Brock 2002]
- strains SMI45 and SMB/acuA, the latter is acetyl-CoA synthase-deficient, gene mscA; Aspergillus nidulans [Brock 2000]
- synonym Salmonella typhimurium; Salmonella enterica [Gerike 1998]
- wild-type strain CBS 144.89, methylcitrate synthase mutant DELTAmcsA, complemented methylcitrate synthase mutant 11/12 B1; Aspergillus fumigatus [Ibrahim-Granet 2008]
- mcsA (Q50I20) (i.e. Aspergillus fumigatus); Aspergillus fumigatus [Schlachter 2019]
- mcsA (Q50I20) (opportunistic human pathogen, strain CEA17, strain ATCC 46654); Aspergillus fumigatus [Maerker 2005]
- mmgD (P45858); Bacillus subtilis, Bacillus subtilis 168 [Reddick 2017]
- prpC (P31660); Escherichia coli [Digianantonio 2017]
- prpC (P31660) (K12; prpC (P31660): prp gene cluster); Escherichia coli [Textor 1997]
- prpC (P31660) (prpC (P31660): SWISSPROT acc. No.); Escherichia coli [Brock 2002]
- prpC (P31660) (prpC (P31660): prp gene cluster); Escherichia coli [Claes 2002]
- prpC (Q56063); Salmonella enterica subsp. enterica serovar Typhimurium [Chittori 2011]
- prpC (Q56063) (serovar Typhimurium, prp gene cluster); Salmonella enterica [Claes 2002]
- prpC (Q56063) (serovar typhimurium LT2; prpC (Q56063): serovar typhimurium); Salmonella enterica [Braemer 2002]
- prpC (Q56063) (synonym Salmonella typhimurium; prpC (Q56063): serovar Typhimurium, prp gene cluster); Salmonella enterica [Textor 1997]
- prpC (Q8X694) (K12; O157:H17; prpC (Q8X694): O157:H17); Escherichia coli [Braemer 2002]
- prpC (Q8X694) (O157:H17; prpC (Q8X694): O157:H17); Escherichia coli O157:H17 [Braemer 2002]
- prpC (Q937N9) (Ralstonia eutropha CH34; formerly Ralstonia eutropha, HF39; prpC (Q937N9): formerly Ralstonia eutropha, HF39 prp gene cluster); Cupriavidus metallidurans [Braemer 2002]
- prpC (Q937N9) (prpC (Q937N9): formerly Ralstonia eutropha, HF39 prp gene cluster; prpC (Q937N9): formerly Ralstonia eutropha, prp gene cluster); Cupriavidus metallidurans [Claes 2002]
- prpC (Q9I5E3) (PAO1; prpC (Q9I5E3): PAO1); Pseudomonas aeruginosa [Braemer 2002]
- prpC1 (Q8NSH7), prpC2 (Q8NSL1) (ATCC 13032; prpC1 (Q8NSH7): ATCC 13032, prp gene cluster; prpC2 (Q8NSL1): ATCC 13032, prp gene cluster); Corynebacterium glutamicum [Claes 2002]
- prpC2 (Q2Z1A8); Cupriavidus necator, Cupriavidus necator H16 / ATCC 23440 / NCIB 10442 / S-10-1 [Ewering 2006a]
- Q9XBT3; Legionella pneumophila [Braemer 2002]
- VC_1337 (Q9KSC1); Vibrio cholerae [Braemer 2002]

Natural substrates and products:
- key enzyme of the methylcitrate cycle and required for fungal propionate degradation; Aspergillus fumigatus [Maerker 2005]
- acetyl-CoA + H2O + oxaloacetate -> citrate + CoA (bifunctional enzyme with 2.3-fold higher activity as a 2-methylcitrate synthase); Bacillus subtilis, Bacillus subtilis 168 [Reddick 2017]
- propanoyl-CoA + H2O + oxaloacetate -> (2S,3S)-2-hydroxybutane-1,2,3-tricarboxylate + CoA; Mycobacterium tuberculosis, Mycobacterium tuberculosis H37Rv, Aspergillus niger, Aspergillus niger WU-2223L [Eniyan 2015, Kobayashi 2013]
- propanoyl-CoA + H2O + oxaloacetate -> (2S,3S)-2-hydroxybutane-1,2,3-tricarboxylate + CoA (bifunctional enzyme with 2.3-fold higher activity as a 2-methylcitrate synthase (reaction of EC 2.3.3.16)); Bacillus subtilis, Bacillus subtilis 168 [Reddick 2017]
- propanoyl-CoA + H2O + oxaloacetate -> (2S,3S)-2-hydroxybutane-1,2,3-tricarboxylate + CoA (the enzyme is involved in the 2-methylcitrate cycle pathway which plays a significant role in the detoxification of propionyl-CoA in bacteria); Mycolicibacterium neoaurum [Zhang 2020]
- propanoyl-CoA + H2O + oxaloacetate -> (2S,3S)-2-hydroxybutane-1,2,3-tricarboxylate + CoA (the enzyme is specific to the methylcitrate cycle and essential for mycobacteria to grow on propionate as the sole carbon source); Mycolicibacterium smegmatis [Liu 2019]
- propanoyl-CoA + H2O + oxaloacetate -> (2S,3S)-2-hydroxybutane-1,2,3-tricarboxylate + CoA (the fungi-specific 2-methylcitrate cycle is responsible for detoxifying propionyl-CoA, a toxic metabolite produced as the fungus breaks down proteins and amino acids. The enzyme responsible for this detoxification is 2-methylcitrate synthase (mcsA) and is a potential candidate for the design of new anti-fungals); Aspergillus fumigatus [Schlachter 2019]
- propanoyl-CoA + H2O + oxaloacetate -> 2-methylcitrate + CoA; Neurospora crassa, Aspergillus niger, Ogataea angusta, Lipomyces starkeyi, Kluyveromyces marxianus, Cryptococcus neoformans, Vanrija humicola, Wickerhamiella pararugosa, Rhizopus microsporus var. chinensis, Mucor rouxianus, Ustilago utriculosa, Ustilago crus-galli, Wickerhamomyces anomalus, Metschnikowia pulcherrima, Cutaneotrichosporon curvatum, Debaryomyces hansenii, Cyberlindnera saturnus, Saccharomycopsis fibuligera, Diutina catenulata, Starmerella gropengiesseri, Schwanniomyces polymorphus, Priceomyces haplophilus, Starmerella magnoliae, Torulaspora delbrueckii, Citeromyces matritensis, Rhizopus microsporus var. chinensis IAM 6003, Neurospora crassa IFO 6067, Mucor rouxianus IFO 5773, Ustilago utriculosa F-B-5, Cyberlindnera saturnus IAM 4094, Wickerhamiella pararugosa IFO 0966, Ustilago crus-galli F-B-6, Pseudomonas aeruginosa, Rhodothermus marinus, Yarrowia lipolytica, Pseudomonas putida, Pseudomonas citronellolis, Escherichia coli, Saccharomyces cerevisiae, Salmonella enterica, Pyrococcus furiosus, Thermoplasma acidophilum, Arthrobacter sp., Escherichia coli JM109, Aspergillus nidulans, Neisseria meningitidis, Vibrio cholerae serotype O1, Pseudomonas putida KT 2240, Pseudomonas fluorescens, Burkholderia cepacia, Pseudomonas syringae, Shewanella putrefaciens, Legionella pneumophila, Cupriavidus metallidurans, Vibrio cholerae, Pseudomonas putida contig10768, Pseudomonas syringae contig5376, Shewanella putrefaciens contig93, Burkholderia cepacia contig261, Pseudomonas fluorescens contig267, Escherichia coli O157:H17, Corynebacterium glutamicum [Miyakoshi 1987, Karlsson 2002, Tabuchi 1975, Watson 1983, Pronk 1994, Textor 1997, Gerike 1998, Braemer 2001, Braemer 2002, Brock 2002, Claes 2002]
- propanoyl-CoA + H2O + oxaloacetate -> 2-methylcitrate + CoA (2-methylcitrate pathway is the major pathway of propionate metabolism); Saccharomyces cerevisiae, Saccharomyces cerevisiae CBS 8066 [Pronk 1994]
- propanoyl-CoA + H2O + oxaloacetate -> 2-methylcitrate + CoA (first key enzyme of the methylcitric acid cycle); Yarrowia lipolytica, Saccharomyces cerevisiae, Pseudomonas aeruginosa, Saccharomyces cerevisiae SANK 50182, Escherichia coli, Pseudomonas aeruginosa PAO, Salmonella enterica, Cupriavidus metallidurans, Paraburkholderia sacchari, Paraburkholderia sacchari IPT101, Escherichia coli O157:H17, Corynebacterium glutamicum [Uchiyama 1982, Miyakoshi 1987, Uchiyama 1976, Watson 1983, Braemer 2001, Braemer 2002, Claes 2002]
- propanoyl-CoA + H2O + oxaloacetate -> 2-methylcitrate + CoA (implicated in the metabolism of propionate); Escherichia coli, Paraburkholderia sacchari, Paraburkholderia sacchari IPT101, Escherichia coli O157:H17 [Karlsson 2002, Braemer 2002]
- propanoyl-CoA + H2O + oxaloacetate -> 2-methylcitrate + CoA (physiological role of the methylcitric acid cycle is a catabolic reaction sequence concerning the oxidation of propionate into pyruvate, regulatory enzyme of this cycle); Yarrowia lipolytica [Uchiyama 1976]
- propanoyl-CoA + H2O + oxaloacetate => (2S,3S)-2-methylcitrate + CoA (reaction is followed by isomerization of (2S,3S)-2-methylcitrate, i.e. (2S,3S)-2-hydroxybutane-1,2,3-tricarboxylate, to (2R,3S)-2-methylisocitrate, i.e. (2R,3S)-2-hydroxybutane-1,2,3-tricarboxylate, via cis-2-methylaconitate, key enzyme in the methylcitrate cycle for alpha-oxidation of propionate to pyruvate, overview); Aspergillus nidulans [Brock 2000]
- propionyl-CoA + H2O + oxaloacetate -> (2R,3S)-2-hydroxybutane-1,2,3-tricarboxylate + CoA; Aspergillus fumigatus, Fusarium solani, Fusarium verticillioides, Aspergillus nidulans [Ibrahim-Granet 2008, Domin 2009, Fleck 2008]

Substrates and products:
- constitutive; Yarrowia lipolytica, Rhodothermus marinus [Uchiyama 1982, Karlsson 2002, Watson 1983]
- enzyme is induced by growth on propionate, propanol and heptanoate; Escherichia coli, Pseudomonas aeruginosa, Pseudomonas aeruginosa PAO, Escherichia coli JM109 [Karlsson 2002, Watson 1983, Gerike 1998]
- enzyme is relatively specific for its acetyl-CoA substrate, utilizing propionyl-CoA and not acetyl-CoA; Pseudomonas aeruginosa, Pseudomonas aeruginosa PAO [Watson 1983]
- enzyme is specific for oxaloacetate, does not catalyze liberation of CoA from acetyl- or propionyl-CoA in presence of glyoxylate, pyruvate or alpha-ketoglutarate, isobutyryl-CoA and isovaleryl-CoA are no substrates; Yarrowia lipolytica [Uchiyama 1976]
- the enzyme also exhibits citrate synthase activity; Aspergillus niger, Aspergillus niger WU-2223L [Kobayashi 2013]
- acetyl-CoA + H2O + oxaloacetate -> ?; Salmonella enterica subsp. enterica serovar Typhimurium [Chittori 2011]
- acetyl-CoA + H2O + oxaloacetate -> ? + CoA; Fusarium solani [Domin 2009]
- acetyl-CoA + H2O + oxaloacetate -> citrate + CoA; Rhodothermus marinus, Yarrowia lipolytica, Escherichia coli, Escherichia coli JM109, Cupriavidus necator, Cupriavidus necator H16 / ATCC 23440 / NCIB 10442 / S-10-1, Aspergillus fumigatus, Fusarium verticillioides [Karlsson 2002, Uchiyama 1976, Gerike 1998, Ewering 2006a, Ibrahim-Granet 2008, Domin 2009, Schlachter 2019]
- acetyl-CoA + H2O + oxaloacetate -> citrate + CoA (bifunctional enzyme with 2.3-fold higher activity as a 2-methylcitrate synthase (reaction of EC 2.3.3.16)); Bacillus subtilis, Bacillus subtilis 168 [Reddick 2017]
- acetyl-CoA + H2O + oxaloacetate -> citrate + CoA (the enzyme also performs the citrate synthase reaction, EC 2.3.3.1); Aspergillus fumigatus [Maerker 2005]
- acetyl-CoA + H2O + oxaloacetate -> citrate + CoA (uses acetyl-CoA in preference to propionyl-CoA); Neurospora crassa, Yarrowia lipolytica, Neurospora crassa IFO 6067 [Miyakoshi 1987, Watson 1983]
- acetyl-CoA + H2O + oxaloacetate => citrate + CoA (the enzyme also performs the citrate synthase reaction, EC 2.3.3.1); Aspergillus nidulans [Brock 2000]
- butyryl-CoA + H2O + oxaloacetate -> ?; Salmonella enterica subsp. enterica serovar Typhimurium [Chittori 2011]
- n-butyryl-CoA + H2O + oxaloacetate -> 2-ethylcitrate + CoA (1.8% of the activity with propanoyl-CoA); Cupriavidus necator, Cupriavidus necator H16 / ATCC 23440 / NCIB 10442 / S-10-1 [Ewering 2006a]
- n-butyryl-CoA + H2O + oxaloacetate <=> 2-ethylcitrate + CoA; Yarrowia lipolytica [Uchiyama 1976]
- n-valeryl-CoA + H2O + oxaloacetate <=> 2-propylcitrate + CoA; Yarrowia lipolytica [Uchiyama 1976]
- propanoyl-CoA + H2O + oxaloacetate -> (2S,3S)-2-hydroxybutane-1,2,3-tricarboxylate + CoA; Escherichia coli, Aspergillus fumigatus, Mycolicibacterium smegmatis, Mycolicibacterium neoaurum [Digianantonio 2017, Schlachter 2019, Liu 2019, Zhang 2020]
- propanoyl-CoA + H2O + oxaloacetate -> (2S,3S)-2-hydroxybutane-1,2,3-tricarboxylate + CoA (bifunctional enzyme with 2.3-fold higher activity as a 2-methylcitrate synthase); Bacillus subtilis, Bacillus subtilis 168 [Reddick 2017]
- propanoyl-CoA + H2O + oxaloacetate -> (2S,3S)-2-methylcitrate + CoA; Cupriavidus necator, Cupriavidus necator H16 / ATCC 23440 / NCIB 10442 / S-10-1 [Ewering 2006a]
- propanoyl-CoA + H2O + oxaloacetate -> (2S,3S)-2-methylcitrate + CoA (reaction is followed by isomerization of (2S,3S)-2-methylcitrate, i.e. (2S,3S)-2-hydroxybutane-1,2,3-tricarboxylate, to (2R,3S)-2-methylisocitrate, i.e. (2R,3S)-2-hydroxybutane-1,2,3-tricarboxylate, via cis-2-methylaconitate); Aspergillus fumigatus [Maerker 2005]
- propanoyl-CoA + H2O + oxaloacetate -> 2-methylcitrate + CoA; Yarrowia lipolytica, Saccharomyces cerevisiae, Pseudomonas aeruginosa, Saccharomyces cerevisiae SANK 50182, Escherichia coli, Pseudomonas aeruginosa PAO, Saccharomyces cerevisiae CBS 8066, Salmonella enterica, Cupriavidus metallidurans, Paraburkholderia sacchari, Paraburkholderia sacchari IPT101, Salmonella enterica JE2170 [Uchiyama 1982, Miyakoshi 1987, Karlsson 2002, Uchiyama 1976, Watson 1983, Pronk 1994, Braemer 2001, Braemer 2002, Claes 2002, Rocco 2010]
- propanoyl-CoA + H2O + oxaloacetate -> 2-methylcitrate + CoA (propanoyl-CoA is the most efficient substrate); Salmonella enterica subsp. enterica serovar Typhimurium [Chittori 2011]
- propanoyl-CoA + H2O + oxaloacetate => (2S,3S)-2-methylcitrate + CoA (reaction is followed by isomerization of (2S,3S)-2-methylcitrate, i.e. (2S,3S)-2-hydroxybutane-1,2,3-tricarboxylate, to (2R,3S)-2-methylisocitrate, i.e. (2R,3S)-2-hydroxybutane-1,2,3-tricarboxylate, via cis-2-methylaconitate); Aspergillus nidulans [Brock 2000]
- valeryl-CoA + H2O + oxaloacetate -> ? (3% of the activity with propanoyl-CoA); Cupriavidus necator, Cupriavidus necator H16 / ATCC 23440 / NCIB 10442 / S-10-1 [Ewering 2006a]

Cofactors:
- CoA; Aspergillus fumigatus, Fusarium solani, Fusarium verticillioides, Aspergillus nidulans [Ibrahim-Granet 2008, Domin 2009, Fleck 2008]

Metals and ions:
- Mg2+, Cu2+, Ni2+, Co2+, and EDTA do not have any effect on the enzyme; Aspergillus nidulans [Brock 2000]
- Ca2+ (1 mM, relative activity 104%); Yarrowia lipolytica [Uchiyama 1976]
- Fe2+ (0.02 mM, relative activity 104%); Yarrowia lipolytica [Uchiyama 1976]
- Mg2+ (1 mM, relative activity 102%); Yarrowia lipolytica [Uchiyama 1976]

Activators (+):
- isocitrate (1 mM, relative activity 101%); Yarrowia lipolytica [Uchiyama 1976]

Inhibitors (-):
- 3,3-thiodipropionic acid (competitive inhibition versus propionyl-CoA and versus oxaloacetate); Aspergillus fumigatus [Schlachter 2019]
- 3-phosphonopropionic acid (competitive inhibition versus propionyl-CoA, mixed type inhibition versus oxaloacetate); Aspergillus fumigatus [Schlachter 2019]
- acetyl-CoA (competitive to CoA); Aspergillus fumigatus [Maerker 2005]
- ADP (slight inhibition); Yarrowia lipolytica [Uchiyama 1976]
- ATP; Yarrowia lipolytica, Salmonella enterica subsp. enterica serovar Typhimurium [Uchiyama 1976, Chittori 2011]
- ATP (30% inhibition at 3 mM); Aspergillus nidulans [Brock 2000]
- dihydroxyfumaric acid (competitive inhibition versus propionyl-CoA, mixed type inhibition versus oxaloacetate); Aspergillus fumigatus [Schlachter 2019]
- DL-malic acid (noncompetitive inhibition versus propionyl-CoA and versus oxaloacetate); Aspergillus fumigatus [Schlachter 2019]
- H2O2; Yarrowia lipolytica [Uchiyama 1976]
- Hg2+; Yarrowia lipolytica [Uchiyama 1976]
- Maleic acid (noncompetitive inhibition versus propionyl-CoA, competitive inhibition versus oxaloacetate); Aspergillus fumigatus [Schlachter 2019]
- Monoiodoacetamide; Yarrowia lipolytica [Uchiyama 1976]
- NADH; Yarrowia lipolytica [Uchiyama 1976]
- NADPH; Yarrowia lipolytica [Uchiyama 1976]
- p-chloromercuribenzoate; Yarrowia lipolytica [Uchiyama 1976]
- potassium hydroxycitrate (competitive inhibition versus propionyl-CoA, noncompetitive inhibition versus oxaloacetate); Aspergillus fumigatus [Schlachter 2019]
- propionate; Aspergillus nidulans [Brock 2000]
- propionate (competitive inhibition versus propionyl-CoA, noncompetitive inhibition versus oxaloacetate); Aspergillus fumigatus [Schlachter 2019]
- propionyl-CoA (competitive to CoA); Aspergillus fumigatus [Maerker 2005]
- pyruvate; Salmonella enterica subsp. enterica serovar Typhimurium [Chittori 2011]
- Zn2+; Yarrowia lipolytica [Uchiyama 1976]

Ki:
- 0.053 mM for propionyl-CoA (versus CoA); Aspergillus fumigatus [Maerker 2005]
- 16.6 mM for potassium hydroxycitrate (pH 8.0, temperature not specified in the publication, substrate: oxaloacetate); Aspergillus fumigatus [Schlachter 2019]
- 17.1 mM for dihydroxyfumaric acid (pH 8.0, temperature not specified in the publication, substrate: propionyl-CoA); Aspergillus fumigatus [Schlachter 2019]
- 18 mM for propionate (pH 8.0, temperature not specified in the publication, substrate: propionyl-CoA); Aspergillus fumigatus [Schlachter 2019]
- 23.1 mM for 3-phosphonopropionic acid (pH 8.0, temperature not specified in the publication, substrate: propionyl-CoA); Aspergillus fumigatus [Schlachter 2019]
- 23.6 mM for dihydroxyfumaric acid (pH 8.0, temperature not specified in the publication, substrate: oxaloacetate); Aspergillus fumigatus [Schlachter 2019]
- 30.9 mM for Maleic acid (pH 8.0, temperature not specified in the publication, substrate: oxaloacetate); Aspergillus fumigatus [Schlachter 2019]
- 34.4 mM for 3-phosphonopropionic acid (pH 8.0, temperature not specified in the publication, substrate: oxaloacetate); Aspergillus fumigatus [Schlachter 2019]
- 45.1 mM for 3,3-thiodipropionic acid (pH 8.0, temperature not specified in the publication, substrate: propionyl-CoA); Aspergillus fumigatus [Schlachter 2019]
- 52.1 mM for 3,3-thiodipropionic acid (pH 8.0, temperature not specified in the publication, substrate: oxaloacetate); Aspergillus fumigatus [Schlachter 2019]
- 6.9 mM for potassium hydroxycitrate (pH 8.0, temperature not specified in the publication, substrate: propionyl-CoA); Aspergillus fumigatus [Schlachter 2019]
- 62.1 mM for DL-malic acid (pH 8.0, temperature not specified in the publication, substrate: propionyl-CoA); Aspergillus fumigatus [Schlachter 2019]
- 67.5 mM for DL-malic acid (pH 8.0, temperature not specified in the publication, substrate: oxaloacetate); Aspergillus fumigatus [Schlachter 2019]
- 74.6 mM for propionate (pH 8.0, temperature not specified in the publication, substrate: oxaloacetate); Aspergillus fumigatus [Schlachter 2019]
- 97.3 mM for Maleic acid (pH 8.0, temperature not specified in the publication, substrate: propionyl-CoA); Aspergillus fumigatus [Schlachter 2019]

KM:
- 0.00063 mM for oxaloacetate (pH 8.0, 25°C, purified native enzyme); Aspergillus nidulans [Brock 2000]
- 0.00126 mM for acetyl-CoA; Fusarium solani [Domin 2009]
- 0.0017 mM for propanoyl-CoA (pH 8.0, 25°C, purified native enzyme); Aspergillus nidulans [Brock 2000]
- 0.00188 mM for propionyl-CoA; Fusarium verticillioides [Domin 2009]
- 0.0019 mM for propanoyl-CoA (pH 8.0, 25°C, purified native enzyme); Aspergillus fumigatus [Maerker 2005]
- 0.00194 mM for propionyl-CoA; Fusarium solani [Domin 2009]
- 0.002 mM for oxaloacetate (second substrate propionyl-CoA); Rhodothermus marinus [Karlsson 2002]
- 0.0025 mM for acetyl-CoA (pH 8.0, 25°C, purified native enzyme); Aspergillus nidulans [Brock 2000]
- 0.00258 mM for oxaloacetate (propionyl-CoA); Fusarium solani [Domin 2009]
- 0.0026 mM for acetyl-CoA (pH 8.0, 25°C, purified native enzyme); Aspergillus fumigatus [Maerker 2005]
- 0.0027 mM for oxaloacetate (pH 8.0, 25°C, purified native enzyme); Aspergillus fumigatus [Maerker 2005]
- 0.00271 mM for acetyl-CoA; Fusarium verticillioides [Domin 2009]
- 0.00281 mM for oxaloacetate (propionyl-CoA); Fusarium verticillioides [Domin 2009]
- 0.0029 mM for acetyl-CoA; Yarrowia lipolytica [Uchiyama 1976]
- 0.003 mM for oxaloacetate; Rhodothermus marinus, Arthrobacter sp. [Karlsson 2002, Gerike 1998]
- 0.003 mM for propionyl-CoA; Rhodothermus marinus [Karlsson 2002]
- 0.0035 mM for oxaloacetate (pH 8.0, temperature not specified in the publication, mutant enzyme G352A); Aspergillus fumigatus [Schlachter 2019]
- 0.0036 mM for acetyl-CoA (pH 8.0, temperature not specified in the publication, mutant enzyme G352A); Aspergillus fumigatus [Schlachter 2019]
- 0.00385 mM for oxaloacetate (acetyl-CoA); Fusarium solani [Domin 2009]
- 0.0039 mM for propanoyl-CoA (pH 8.0, temperature not specified in the publication, mutant enzyme G352A); Aspergillus fumigatus [Schlachter 2019]
- 0.0047 mM for propanoyl-CoA (pH 8.0, temperature not specified in the publication, wild-type enzyme); Aspergillus fumigatus [Schlachter 2019]
- 0.0049 mM for oxaloacetate (pH 8.0, temperature not specified in the publication, wild-type enzyme); Aspergillus fumigatus [Schlachter 2019]
- 0.005 mM for acetyl-CoA (pH 8.0, temperature not specified in the publication, wild-type enzyme); Aspergillus fumigatus [Schlachter 2019]
- 0.005 mM for oxaloacetate (completed mutant strain W620); Escherichia coli [Gerike 1998]
- 0.0053 mM for propionyl-CoA; Yarrowia lipolytica [Uchiyama 1976]
- 0.007 mM for acetyl-CoA; Rhodothermus marinus [Karlsson 2002]
- 0.0085 mM for CoA (pH 8.0, 25°C, purified native enzyme, in absence of propionyl-CoA); Aspergillus fumigatus [Maerker 2005]
- 0.00964 mM for oxaloacetate (acetyl-CoA); Fusarium verticillioides [Domin 2009]
- 0.013 mM for oxaloacetate (using acetyl-CoA as cosubstrate, in 50 mM HEPES pH 8.0, at 30°C); Salmonella enterica subsp. enterica serovar Typhimurium [Chittori 2011]
- 0.015 mM for oxaloacetate (using propanoyl-CoA as cosubstrate, in 50 mM HEPES pH 8.0, at 30°C); Salmonella enterica subsp. enterica serovar Typhimurium [Chittori 2011]
- 0.016 mM for propionyl-CoA; Arthrobacter sp. [Gerike 1998]
- 0.017 mM for propionyl-CoA; Escherichia coli [Textor 1997]
- 0.022 mM for butyryl-CoA; Yarrowia lipolytica [Uchiyama 1976]
- 0.025 mM for oxaloacetate; Yarrowia lipolytica [Uchiyama 1976]
- 0.025 mM for valeryl-CoA; Yarrowia lipolytica [Uchiyama 1976]
- 0.0325 mM for CoA (pH 8.0, 25°C, purified native enzyme, in presence of propionyl-CoA); Aspergillus fumigatus [Maerker 2005]
- 0.037 mM for propionyl-CoA (completed mutant strain W620); Escherichia coli [Gerike 1998]
- 0.045 mM for propanoyl-CoA (in 50 mM HEPES pH 8.0, at 30°C); Salmonella enterica subsp. enterica serovar Typhimurium [Chittori 2011]
- 0.061 mM for propanoyl-CoA; Cupriavidus necator [Ewering 2006a]
- 0.101 mM for acetyl-CoA (completed mutant strain W620); Escherichia coli [Gerike 1998]
- 0.265 mM for acetyl-CoA (in 50 mM HEPES pH 8.0, at 30°C); Salmonella enterica subsp. enterica serovar Typhimurium [Chittori 2011]
- 0.35 mM for acetyl-CoA; Cupriavidus necator [Ewering 2006a]

References:
[Uchiyama 1982] Uchiyama, H.; Ando, M.; Toyonaka, Y.; Tabuchi, T. Subcellular localization of the methylcitric-acid-cycle enzymes in propionate metabolism of Yarrowia lipolytica (1982), Eur. J. Biochem., 125, 523-527.
[Miyakoshi 1987] Miyakoshi, S.; Uchiyama, H.; Someya, T.; Satoh, T.; Tabuchi, T. Distribution of the methylcitric acid cycle and beta-oxidation pathway for propionate catabolism in fungi (1987), Agric. Biol. Chem., 51, 2381-2387.
[Karlsson 2002] Karlsson, E.N.; Abou-Hachem, M.; Holst, O.; Danson, M.J.; Hough, D.W. Rhodothermus marinus: a thermophilic bacterium producing dimeric and hexameric citrate synthase isoenzymes (2002), Extremophiles, 6, 51-56.
[Brock 2000] Brock, M.; Fischer, R.; Linder, D.; Buckel, W. Methylcitrate synthase from Aspergillus nidulans: implications for propionate as an antifungal agent (2000), Mol. Microbiol., 35, 961-973.
[Tabuchi 1975] Tabuchi, T.; Uchiyama, H. Methylcitrate condensing and methylisocitrate cleaving enzymes; evidence for the pathway of oxidation of propionyl-CoA to pyruvate via C7-tricarboxylic acids (1975), Agric. Biol. Chem., 39, 2035-2042.
[Uchiyama 1976] Uchiyama, H.; Tabuchi, T. Properties of methylcitrate synthase from Candida lipolytica (1976), Agric. Biol. Chem., 40, 1411-1418.
[Watson 1983] Watson, D.; Lindel, D.L.; Fall, R. Pseudomonas aeruginosa contains an inducible methylcitrate synthase (1983), Curr. Microbiol., 8, 17-21.
[Pronk 1994] Pronk, J.T.; van der Linden-Beuman, A.; Verduyn, C.; Scheffers, W.A.; van Dijken, J.P. Propionate metabolism in Saccharomyces cerevisiae: implications for the metabolon hypothesis (1994), Microbiology, 140, 717-722.
[Textor 1997] Textor, S.; Wendisch, V.F.; De Graaf, A.A.; Mueller, U.; Linder, M.I.; Linder, D.; Buckel, W. Propionate oxidation in Escherichia coli: evidence for operation of a methylcitrate cycle in bacteria (1997), Arch. Microbiol., 168, 428-436.
[Gerike 1998] Gerike, U.; Hough, D.W.; Russell, N.J.; Dyall-Smith, M.L.; Danson, M.J. Citrate synthase and 2-methylcitrate synthase: structural, functional and evolutionary relationships (1998), Microbiology, 144, 929-935.
[Braemer 2001] Braemer, C.O.; Steinbuechel, A. The methylcitric acid pathway in Ralstonia eutropha: new genes identified involved in propionate metabolism (2001), Microbiology, 147, 2203-2214.
[Braemer 2002] Braemer, C.O.; Silva, L.F.; Gomez, J.G.C.; Priefert, H.; Steinbuechel, A. Identification of the 2-methylcitrate pathway involved in the catabolism of propionate in the polyhydroxyalkanoate-producing strain Burkholderia sacchari IPT101T and analysis of a mutant accumulating a copolyester with higher 3-hydroxyvalerate content (2002), Appl. Environ. Microbiol., 68, 271-279.
[Brock 2002] Brock, M.; Maerker, C.; Schuetz, A.; Voelker, U.; Buckel, W. Oxidation of propionate to pyruvate in Escherichia coli: Involvement of methylcitrate dehydratase and aconitase (2002), Eur. J. Biochem., 269, 6184-6194.
[Claes 2002] Claes, W.A.; Puehler, A.; Kalinowski, J. Identification of two prpDBC gene clusters in Corynebacterium glutamicum and their involvement in propionate degradation via the 2-methylcitrate cycle (2002), J. Bacteriol., 184, 2728-2739.
[Maerker 2005] Maerker, C.; Rohde, M.; Brakhage, A.A.; Brock, M. Methylcitrate synthase from Aspergillus fumigatus. Propionyl-CoA affects polyketide synthesis, growth and morphology of conidia (2005), FEBS J., 272, 3615-3630.
[Ewering 2006a] Ewering, C.; Braemer, C.O.; Bruland, N.; Bethke, A.; Steinbuechel, A. Occurrence and expression of tricarboxylate synthases in Ralstonia eutropha (2006), Appl. Microbiol. Biotechnol., 71, 80-89.
[Ewering 2006b] Ewering, C.; Heuser, F.; Benoelken, J.K.; Braemer, C.O.; Steinbuechel, A. Metabolic engineering of strains of Ralstonia eutropha and Pseudomonas putida for biotechnological production of 2-methylcitric acid (2006), Metab. Eng., 8, 587-602.
[Ibrahim-Granet 2008] Ibrahim-Granet, O.; Dubourdeau, M.; Latgé, J.; Ave, P.; Huerre, M.; Brakhage, A.; Brock, M. Methylcitrate synthase from Aspergillus fumigatus is essential for manifestation of invasive aspergillosis (2008), Cell. Microbiol., 10, 134-148.
[Rocco 2010] Rocco, C.J.; Escalante-Semerena, J.C. In Salmonella enterica, 2-methylcitrate blocks gluconeogenesis (2010), J. Bacteriol., 192, 771-778.
[Domin 2009] Domin, N.; Wilson, D.; Brock, M. Methylcitrate cycle activation during adaptation of Fusarium solani and Fusarium verticillioides to propionyl-CoA-generating carbon sources (2009), Microbiology, 155, 3903-3912.
[Fleck 2008] Fleck, C.B.; Brock, M. Characterization of an acyl-CoA: carboxylate CoA-transferase from Aspergillus nidulans involved in propionyl-CoA detoxification (2008), Mol. Microbiol., 68, 642-656.
[Chittori 2011] Chittori, S.; Savithri, H.S.; Murthy, M.R. Crystal structure of Salmonella typhimurium 2-methylcitrate synthase: Insights on domain movement and substrate specificity (2011), J. Struct. Biol., 174, 58-68.
[Eniyan 2015] Eniyan, K.; Bajpai, U. Cloning, expression, purification and bioinformatic analysis of 2-methylcitrate synthase from Mycobacterium tuberculosis (2015), Asian Pac. J. Trop. Med., 8, 19-23.
[Kobayashi 2013] Kobayashi, K.; Hattori, T.; Honda, Y.; Kirimura, K. Gene identification and functional analysis of methylcitrate synthase in citric acid-producing Aspergillus niger WU-2223L (2013), Biosci. Biotechnol. Biochem., 77, 1492-1498.
[Reddick 2017] Reddick, J.J.; Sirkisoon, S.; Dahal, R.A.; Hardesty, G.; Hage, N.E.; Booth, W.T.; Quattlebaum, A.L.; Mills, S.N.; Meadows, V.G.; Adams, S.L.H.; Doyle, J.S.; Kiel, B.E. First biochemical characterization of a methylcitric acid cycle from Bacillus subtilis strain 168 (2017), Biochemistry, 56, 5698-5711 .
[Digianantonio 2017] Digianantonio, K.M.; Korolev, M.; Hecht, M.H. A non-natural protein rescues cells deleted for a key enzyme in central metabolism (2017), ACS Synth. Biol., 6, 694-700 .
[Schlachter 2019] Schlachter, C.R.; Klapper, V.; Radford, T.; Chruszcz, M. Comparative studies of Aspergillus fumigatus 2-methylcitrate synthase and human citrate synthase (2019), Biol. Chem., 400, 1567-1581 .
[Liu 2019] Liu, W.B.; Liu, X.X.; Shen, M.J.; She, G.L.; Ye, B.C. The nitrogen regulator GlnR directly controls transcription of the prpDBC operon involved in methylcitrate cycle in Mycobacterium smegmatis (2019), J. Bacteriol., 201, e00099-19 .
[Zhang 2020] Zhang, Y.; Zhou, X.; Wang, X.; Wang, L.; Xia, M.; Luo, J.; Shen, Y.; Wang, M. Improving phytosterol biotransformation at low nitrogen levels by enhancing the methylcitrate cycle with transcriptional regulators PrpR and GlnR of Mycobacterium neoaurum (2020), Microb. Cell Fact., 19, 13 .